(15Z,18Z,21Z,24Z)-triacontatetraenoyl-CoA (cpd40415) in ModelSEED biochemistry

formula C51H82N7O17P3S, charge -4; SMILES CCCCC/C=C\C/C=C\C/C=C\C/C=C\CCCCCCCCCCCCCC(=O)SCCNC(=O)CCNC(=O)[C@H](O)C(C)(C)COP(=O)([O-])OP(=O)([O-])OC[C@H]1O[C@@H](n2cnc3c(N)ncnc32)[C@H](O)[C@@H]1OP(=O)([O-])[O-]; InChIKey VSWHXAABAUMXIZ-TUGBWWEVSA-J

Synonyms: (15Z,18Z,21Z,24Z)-triacontatetraenoyl-coenzyme A(4-); 3'-phosphonatoadenosine 5'-{3-[(3R)-3-hydroxy-2,2-dimethyl-4-({3-[(2-{[(15Z,18Z,21Z,24Z)-triaconta-15,18,21,24-tetraenoyl]sulfanyl}ethyl)amino]-3-oxopropyl}amino)-4-oxobutyl] diphosphate}; C30:4(omega-6)-CoA(4-); all-cis-(omega-6)-triacontatetraenoyl-CoA(4-)

ChEBI 74287

Formed in:
- NADPH + H+ + (2E,15Z,18Z,21Z,24Z)-triacontapentaenoyl-CoA => NADP + (15Z,18Z,21Z,24Z)-triacontatetraenoyl-CoA (rxn50973)
Consumed in:
- H+ + Malonyl-CoA + (15Z,18Z,21Z,24Z)-triacontatetraenoyl-CoA <=> CoA + CO2 + 3-oxo-(17Z,20Z,23Z,26Z)-dotriacontatetraenoyl-CoA (rxn50570)